# C1b-C1b:O1a+*-*+S0:C1y-C1y
KEGG reaction class RC03530 (atom-type changes at the reaction centre, the different atoms and the matched atoms)

Substrate-product pairs:
- Adenosine / (R)-S-Adenosyl-L-methionine

Reactions:
- (R)-S-Adenosyl-L-methionine + H2O <=> Adenosine + L-Methionine (R12098)

Orthologs:
- S-adenosyl-L-methionine hydrolase (adenosine-forming) [EC:3.13.2.3] (K22205)
